o-Benzoquinone
KEGG compound C02351
Also called: 1,2-Benzoquinone

Properties:
Formula: C6H4O2
Exact mass: 108.0211
Mol weight: 108.09

Reactions:
Oxygen + 2 Catechol <=> 2 o-Benzoquinone + 2 H2O (R00058, EC 1.10.3.1, 1.14.18.1)

Cross-references:
CAS: 583-63-1
PubChem: 5398
NIKKAJI: J7.445D
